One subsystem of iIS312_Trypomastigote, a genome-scale metabolic model of Trypanosoma cruzi Dm28c: 1 reaction and 2 genes.

1. Tyrosine transaminase  irreversible  mitochondrial, EC 2.6.1.57, 2.6.1.5, 2.6.1.9, 2.6.1.1
   3-(4-Hydroxyphenyl)pyruvate + L-Glutamate ⇌ 2-Oxoglutarate + L-Tyrosine  (mitochondria)
   Genes: TCDM_00869 or TCDM_03633
   Rhea 15094, 15096; KEGG R00734; MetaNetX MNXR105000

Genes: TCDM_00869, TCDM_03633

Subsystem: *Tyrosine Metabolism